Organism: Vibrio parahaemolyticus serotype O3:K6 (strain RIMD 2210633)

Sub-pathway: L-glutamate and succinate from L-arginine
Step 4 of 5: N-succinylglutamate 5-semialdehyde dehydrogenase, gene astD (VP2795), UniProt Q87L22, EC 1.2.1.71
  N-succinyl-L-glutamate 5-semialdehyde + NAD(+) + H2O = N-succinyl-L-glutamate + NADH + 2 H(+) [RHEA:10812]
  Evidence for the pathway: by sequence model
Step 5 of 5: Succinylglutamate desuccinylase, gene astE (VP1310), UniProt Q87Q40, EC 3.5.1.96
  N-succinyl-L-glutamate + H2O = L-glutamate + succinate [RHEA:15169]
  Cofactors: Zn(2+)
  Evidence for the pathway: by sequence model

Pathway: L-arginine degradation via AST pathway (amino-acid degradation) in Vibrio parahaemolyticus serotype O3:K6 (strain RIMD 2210633).
